CD1b lipid presentation pathway
The role of oxidised self-lipids and alveolar macrophage CD1b expression in COPD. Miranda P. Ween, et al. Sci Rep. 2021;11:4106. PMC7892841, F1

The CD1b lipid presentation pathway. CD1b is produced via the endoplasmic reticulum (ER) and transported to the outer membrane via the trans golgi network (TGN). CD1b is taken back into the cells via phagocytosis and endocytosis along with lipid on phagocytic targets brought in via phagocytic receptors or bound to lipid recognising mannose receptor. Phagocytic targets are broken down in the endosome and lipids loaded onto CD1b in the lysosome via Saposin-C before resorting with bound lipid antigen to the outer membrane where lipids can be presented as an antigen to T cells, resulting in activation and an immune response.

Text mining of the figure suggests these Homo sapiens genes: FCGR3A, FCGR3B, TG
